Immunoregulatory Role of the Signal Regulatory Protein Family and CD47 Signaling Pathway in Type 1 Diabetes
The Immunoregulatory Role of the Signal Regulatory Protein Family and CD47 Signaling Pathway in Type 1 Diabetes. Robert C. Sharp, et al. Front Immunol. 2021;12:739048. PMC8481641, F2

Hypothetical model for how decreased SIRPs CD47 signaling may lead to a pro-inflammatory phenotype in leukocytes: (A) In antigen-presenting cells (APCs) such as dendritic cells (DCs) and monocytes/macrophages, signal regulatory protein alpha (SIRPα) and CD47 are co-expressed, whereby SIRPα can bind CD47 expressed on other cell types (e.g., leukocytes, epithelial cells, endothelial cells) in trans or possibly via in cis interactions, thus activating the immunoreceptor tyrosine-based inhibitory motifs (ITIMs) on its cytoplasmic tail (, , , , ). CD47 is activated by either thrombospondin 1 (TSP-1), SIRPα, or SIRPγ, where it is hypothesized that inhibitory G protein (Gi) binding inhibits inflammasome activation, pro-inflammatory cytokine expression, proliferation, and phagocytosis (, ). These processes may be augmented if SIRPα and/or CD47 expression are decreased. (B) SIRPγ and CD47 are co-expressed in T and natural killer (NK) cells (–, ). CD47 ligation is hypothesized to inhibit T and NK cell activation via inhibition of unknown downstream elements of the zeta chain of T cell receptor-associated protein kinase 70 (ZAP70) activation, inhibition phosphorylation of the mitogen-associated protein kinase (MEK), and inhibition of phosphorylation of the extracellular signal-regulated kinases (ERK) (, –). BCL2 interacting protein 3 (BNIP3) is a mediator of apoptosis that may be upregulated by activation of CD47 (, , ). Decrease expression of CD47 and/or SIRPγ could potentially augment T cells and NK cells in a way that results in a more activated phenotype and increase proliferation in these immune cells. (C) Other examples of the effect of SIRPγ:CD47 signaling in T cells. Upregulation of CD47 signaling is hypothesized to increase T cell transmigration; however, it is not known for sure if this increase in transmigration alters activation of the T cell (, ). CD47 ligation is also hypothesized to help maintain the naivety of T cells, and, once activated, promotes these T cells to differentiate to a more central memory phenotype (–). If loss of SIRPγ:CD47 signaling occurs in T cells, it is hypothesized that this will contribute towards the differentiation to more effector and effector memory phenotypes along with a loss of transmigration. Red Text/Box: Inhibition; Green Text/Box: Activation.

Possible Homo sapiens genes, matched automatically to the figure's text: CD47, ZAP70, APCS, GZMB, IFNG, BNIP3, SIRPA, PRF1
Possible Mus musculus genes, matched automatically to the figure's text: Cd47, Zap70, Apcs, Gzmb, Ifng, Bnip3, Prf1, It
